guanylyl molybdenum cofactor biosynthesis

Organism: Escherichia coli K-12 MG1655
Source: EcoCyc 27.1

Reactions in order:
1. H+ + MoO2-molybdopterin cofactor + GTP => guanylyl molybdenum cofactor + diphosphate (EC 2.7.7.77; RXN0-262)
   enzyme: molybdenum cofactor guanylyltransferase, encoded by mobA (b3857); cofactors: Mg2+; Km GTP 6.5 µM; kcat GTP 0.0048 /s, GTP 0.00483333 /s; evidence: experimental, PMID 1459941, 8020507, 8793883, 12719427, 21081498. Note: MobA activity was measured as activation of molybdoenzymes in cell extracts of mobA mutants [PMID 1459941, 8020507, 8793883, 12719427].

Genes (1): mobA

Identifier: PWY-5964
Synonyms: MGD biosynthesis; molybdopterin guanine dinucleotide biosynthesis
Pathway class: Molybdenum Cofactor Biosynthesis
Linked pathways: MoO2-molybdopterin cofactor -> molybdenum cofactor biosynthesis
Evidence: experimental

Summary:
The transition element molybdenum (Mo) has been long known as an essential micronutrient across the kingdoms of plants, animals, fungi and bacteria. However, molybdate itself is catalytically inactive and, with the exception of bacterial nitrogenase, needs to be activated through complexation by a special cofactor. There are several molybdenum cofactors, including molybdopterin (MPT), guanylyl molybdenum cofactor (MGD), cytidylyl molybdenum cofactor, or others [PMID 1587808].

The chemical nature and biosynthesis of molybdenum cofactors have been investigated in detail in bacteria [PMID 7836363, 8514783, 8514782, 1587808, 14761975] and plants [PMID 16669776]. All of the cofactors are synthesized from molybdopterin (MPT). The MPT structure is conserved in all organisms and it has been demonstrated that its biosynthesis is preserved in bacteria and plants alike. It is produced from GTP via cyclic pyranopterin phosphate (see molybdopterin biosynthesis). The variability of the molybdenum cofactors found in bacteria is achieved by the attachment of GMP, AMP, IMP, or CMP to the phosphate group of MPT.

In Escherichia coli, both guanylyl molybdenum cofactor and cytidylyl molybdenum cofactor are present. molybdenum cofactor guanylyltransferase catalyzes the transfer of the guanine nucleotide from GTP, releasing the β- and γ-phosphates of GTP as pyrophosphate and forming guanylyl molybdenum cofactor.

Review: [PMID 32239579]
